One subsystem of iYS1720, a genome-scale metabolic model of Salmonella pan-reactome: 1 reaction and 1 gene.

1. Pseudouridylate synthase
   2 H+ + Alpha-D-Ribose 5-phosphate + Uracil → H2O + Pseudouridine 5 phosphate C9H11N2O9P  (cytosol)
   Genes: RluD

Subsystem: Translation